BCAP31
Organism: Homo sapiens

Complexes listed under this subunit:
- HLA-E, BCAP31 [KEGG-MEDICUS]
- HLA-G, BCAP31 [KEGG-MEDICUS]
- HLA-F, BCAP31 [KEGG-MEDICUS]
- BCAP31 x4, FIS1 x3 [PDB; PDB:8xwx]
- BCAP31 x4 [PDB; PDB:4jzl, PDB:4jzp]